Relations of Homo sapiens RNU6-529P in Comparative Toxicogenomics Database, through Pathway Commons

RNU6-529P is affected by aristolochic acid A [PMID 33212167].